Organism: Homo sapiens

Regulation collected from pathway and interaction resources:
- FOXP3 (Forkhead box protein P3) regulates transcription of [this gene product] [HTRIdb; PMID 20554955]

Intercellular roles and location: plasma membrane, receptor

Target: TRAV20
Identifier: A0A0B4J274
Protein name: T cell receptor alpha variable 20